A compound

## Properties
  Formula: C31H41N5O7
  Exact mass: 595.3006
  Mol weight: 595.69

Name of this compound: Kni 102
KEGG compound C15654

## Cross-references
  CAS: 139694-65-8
  PubChem: 17396643
  ChEBI: 80005
  NIKKAJI: J454.786A
